MNXR172917: trans-aconitate 3-methyltransferase

Reaction: S-adenosyl-L-homocysteine + Unknown = (S)-S-adenosyl-L-methionine + trans-glutaconate
Not balanced or not checked.
Compounds:
- S-adenosyl-L-homocysteine (MNXM1102167; chebi:57856), C14H20N6O5S, charge 0, SMILES NC1=NC=NC2=C1N=CN2[C@@H]1O[C@H](CSCC[C@H]([NH3+])C(=O)[O-])[C@@H](O)[C@H]1O
- Unknown (MNXM1104963; sabiorkM:7)
- (S)-S-adenosyl-L-methionine (MNXM1363766; chebi:142094), C15H23N6O5S, charge 1, SMILES C[S@@+](CC[C@H]([NH3+])C(=O)[O-])C[C@H]1O[C@@H](N2C=NC3=C2N=CN=C3N)[C@H](O)[C@@H]1O
- trans-glutaconate (MNXM733969; chebi:36460), C5H4O4, charge -2, SMILES O=C([O-])/C=C/CC(=O)[O-]
EC numbers: 2.1.1.145 (trans-aconitate 3-methyltransferase)

The same reaction in each source database:
- SABIO-RK 15144: S-Adenosyl-L-methionine + (E)-Glutaconate = Unknown + S-Adenosyl-L-homocysteine
